MNXR123723: 17alpha-hydroxyprogesterone deacetylase

Reaction: acetate + an oxidized flavin + 3beta-hydroxyandrost-5-en-17-one + H2O = a reduced flavin + 17alpha-hydroxypregnenolone + O2
Not balanced or not checked.
Compounds:
- acetate (MNXM26; chebi:30089), C2H3O2, charge -1, SMILES CC(=O)[O-]
- an oxidized flavin (MNXM729100; chebi:60531), C12H8N4O2*, charge -1, SMILES [*]N1C2=CC(C)=C(C)C=C2N=C2C(=O)[N-]C(=O)N=C21
- 3beta-hydroxyandrost-5-en-17-one (MNXM731293; chebi:28689), C19H28O2, charge 0, SMILES C[C@]12CC[C@H](O)CC1=CC[C@@H]1[C@@H]2CC[C@]2(C)C(=O)CC[C@@H]12
- H2O (WATER; mnx:WATER), H2O, charge 0, SMILES [H]O[H]
- a reduced flavin (MNXM728238; chebi:62787), C12H11N4O2*, charge 0, SMILES [*]N1C2=CC(C)=C(C)C=C2NC2=C1NC(=O)NC2=O
- 17alpha-hydroxypregnenolone (MNXM730460; chebi:28750), C21H32O3, charge 0, SMILES CC(=O)[C@@]1(O)CC[C@H]2[C@@H]3CC=C4C[C@@H](O)CC[C@]4(C)[C@H]3CC[C@@]21C
- O2 (MNXM735438; chebi:15379), O2, charge 0, SMILES O=O
EC numbers: 1.14.14.32 (17alpha-hydroxyprogesterone deacetylase)

The same reaction in each source database:
- MetaCyc RXN66-341: 17-alpha-hydroxypregnenolone + a reduced [NADPH-hemoprotein reductase] + dioxygen => 3-beta-hydroxyandrost-5-en-17-one + acetate + an oxidized [NADPH-hemoprotein reductase] + H2O + H+
